EC 2.7.1.151: inositol-polyphosphate multikinase (BRENDA) (part 2 of 3)
Reaction: ATP + 1D-myo-inositol 1,4,5,6-tetrakisphosphate = ADP + 1D-myo-inositol 1,3,4,5,6-pentakisphosphate

Ki:
- 0.00015 mM for inositol (1,3,4)-trisphosphate; Homo sapiens [Riley 2006]
- 0.002 mM for inositol (3,5,6)-trisphosphate; Homo sapiens [Riley 2006]

IC50:
- 0.000044 mM for aurintricarboxylic acid (mixed-type versus ATP, noncompetitive versus 1D-myo-inositol 1,4,5-trisphosphate, strong inhibition, IC50 is 44 nM); Homo sapiens [Mayr 2005]
- 0.00062 mM for Rose bengal (mixed-type versus ATP, noncompetitive versus 1D-myo-inositol 1,4,5-trisphosphate, slight inhibition, IC50 is 620 nM); Homo sapiens [Mayr 2005]
- 0.0012 mM for chlorogenic acid (mixed-type versus ATP, noncompetitive versus 1D-myo-inositol 1,4,5-trisphosphate, slight inhibition, IC50 is 0.0012 mM); Homo sapiens [Mayr 2005]
- 0.0014 mM for ellagic acid (mixed-type versus ATP, noncompetitive versus 1D-myo-inositol 1,4,5-trisphosphate, slight inhibition, IC50 is 0.0014 mM); Homo sapiens [Mayr 2005]
- 0.0034 mM for gossypol (mixed-type versus ATP, noncompetitive versus 1D-myo-inositol 1,4,5-trisphosphate, slight inhibition, IC50 is 0.0034 mM); Homo sapiens [Mayr 2005]
- 0.0076 mM for inositol(1,3,4)-trisphosphate (potently inhibits hITPK1 activity towards insositol (3,4,5,6)-tetrakisphosphate, IC50: 0.0076 mM); Homo sapiens [Riley 2006]
- 0.1 mM for inositol(3,5,6)-trisphosphate (IC50: 0.1 mM); Homo sapiens [Riley 2006]

KM:
- kinetics; Homo sapiens [Chang 2002]
- 0.00011 mM for 1D-myo-inositol 1,4,5-trisphosphate (recombinant enzyme, pH 7.2, 37°C); Homo sapiens [Chang 2002, Chang 2006]
- 0.000112 mM for inositol (1,4,5)-trisphosphate (37°C, pH 7.2); Homo sapiens [Chang 2006]
- 0.000129 mM for inositol (1,3,4,5)-tetrakisphosphate (37°C, pH 7.2); Homo sapiens [Chang 2006]
- 0.00013 mM for 1D-myo-inositol 1,3,4,5-tetrakisphosphate (recombinant enzyme, pH 7.2, 37°C); Homo sapiens [Chang 2002, Chang 2006]
- 0.00018 mM for inositol (1,4,5,6)-tetrakisphosphate; Homo sapiens [Riley 2006]
- 0.00022 mM for 1D-myo-inositol 1,4,5,6-tetrakisphosphate (recombinant enzyme, pH 7.2, 37°C); Homo sapiens [Chang 2006]
- 0.000222 mM for 1D-myo-inositol-1,4,5,6-tetrakisphosphate (37°C, pH 7.2); Homo sapiens [Chang 2006]
- 0.00028 mM for 1D-myo-inositol 1,4,5-trisphosphate (pH 7.8, 30°C, 0.5 mM ATP, recombinant enzyme); Homo sapiens [Nalaskowski 2002]
- 0.000295 mM for inositol (1,3,4,6)-tetrakisphosphate (37°C, pH 7.2); Homo sapiens [Chang 2006]
- 0.0003 mM for 1D-myo-inositol 1,3,4,6-tetrakisphosphate (recombinant enzyme, pH 7.2, 37°C); Homo sapiens [Chang 2002, Chang 2006]
- 0.00035 mM for 1D-myo-inositol 1,4,5-trisphosphate (recombinant wild-type enzyme, pH 7.5, 30°C); Homo sapiens [Mayr 2005]
- 0.0004 mM for 1D-myo-inositol 1,4,5-trisphosphate (recombinant deletion mutant enzyme, pH 7.5, 30°C); Homo sapiens [Mayr 2005]
- 0.006 mM for 1D-myo-inositol 4,5-bisphosphate (pH 7.4, 37°C); Rattus norvegicus [Resnick 2005]
- 0.015 mM for 1D-myo-inositol 1,4,5-trisphosphate (pH 7.5, 37°C, recombinant isozyme Ipk2alpha); Arabidopsis thaliana [Stevenson-Paulik 2002]
- 0.016 mM for 1D-myo-inositol 1,3,4,5-tetrakisphosphate (pH 7.5, 37°C, recombinant isozyme Ipk2alpha); Arabidopsis thaliana [Stevenson-Paulik 2002]
- 0.017 mM for ATP (recombinant wild-type enzyme, pH 7.5, 30°C); Homo sapiens [Mayr 2005]
- 0.03 mM for 1D-myo-inositol 4,5-bisphosphate (pH 7.4, 30°C); Saccharomyces cerevisiae [Resnick 2005]
- 0.0308 mM for 1D-myo-inositol 1,3,4,5-tetrakisphosphate (wild-type, pH 6.6, 30°C); Arabidopsis thaliana [Endo-Streeter 2012]
- 0.032 mM for 1D-myo-inositol 1,4,5,6-tetrakisphosphate (pH 7.5, 37°C, recombinant isozyme Ipk2alpha); Arabidopsis thaliana [Stevenson-Paulik 2002]
- 0.039 mM for ATP (recombinant deletion mutant enzyme, pH 7.5, 30°C); Homo sapiens [Mayr 2005]
- 0.05 mM for 1D-myo-inositol 1,4,5-trisphosphate (mutant K121W, pH 6.6, 30°C); Arabidopsis thaliana [Endo-Streeter 2012]
- 0.075 mM for 1D-myo-inositol 1,4,5,6-tetrakisphosphate (wild-type, pH 6.6, 30°C); Arabidopsis thaliana [Endo-Streeter 2012]
- 0.162 mM for 1D-myo-inositol 1,4,5-trisphosphate (wild-type, pH 6.6, 30°C); Arabidopsis thaliana [Endo-Streeter 2012]
- 0.216 mM for 1D-myo-inositol 1,4,5,6-tetrakisphosphate (mutant K121W, pH 6.6, 30°C); Arabidopsis thaliana [Endo-Streeter 2012]
- 0.254 mM for 1D-myo-inositol 1,4,5,6-tetrakisphosphate (mutant K117W, pH 6.6, 30°C); Arabidopsis thaliana [Endo-Streeter 2012]
- 0.49 mM for 1D-myo-inositol 1,3,4,5-tetrakisphosphate (mutant K121W, pH 6.6, 30°C); Arabidopsis thaliana [Endo-Streeter 2012]
- 0.568 mM for 1D-myo-inositol 1,3,4,5-tetrakisphosphate (mutant K117W, pH 6.6, 30°C); Arabidopsis thaliana [Endo-Streeter 2012]

kcat/KM:
- 0.97 mM-1 s-1 for 1D-myo-inositol 1,4,5,6-tetrakisphosphate (mutant K121W, pH 6.6, 30°C); Arabidopsis thaliana [Endo-Streeter 2012]
- 106 mM-1 s-1 for 1D-myo-inositol 1,3,4,5-tetrakisphosphate (pH 6.6, 30°C); Arabidopsis thaliana [Endo-Streeter 2012]
- 2.04 mM-1 s-1 for 1D-myo-inositol 1,4,5,6-tetrakisphosphate (mutant K117W, pH 6.6, 30°C); Arabidopsis thaliana [Endo-Streeter 2012]
- 29.7 mM-1 s-1 for 1D-myo-inositol 1,4,5-trisphosphate (pH 6.6, 30°C); Arabidopsis thaliana [Endo-Streeter 2012]
- 37.8 mM-1 s-1 for 1D-myo-inositol 1,4,5-trisphosphate (mutant K121W, pH 6.6, 30°C); Arabidopsis thaliana [Endo-Streeter 2012]
- 5.8 mM-1 s-1 for 1D-myo-inositol 1,3,4,5-tetrakisphosphate (mutant K117W, pH 6.6, 30°C); Arabidopsis thaliana [Endo-Streeter 2012]
- 7.3 mM-1 s-1 for 1D-myo-inositol 1,3,4,5-tetrakisphosphate (mutant K121W, pH 6.6, 30°C); Arabidopsis thaliana [Endo-Streeter 2012]
- 79.1 mM-1 s-1 for 1D-myo-inositol 1,4,5,6-tetrakisphosphate (pH 6.6, 30°C); Arabidopsis thaliana [Endo-Streeter 2012]

Specific activity:
- amount of different inositol phosphates in the knockout mutant strain with or without expression of enzyme and mutants, overview; Saccharomyces cerevisiae [Dubois 2002]
- water-soluble kinase activity and phosphoinositide kinase activity; Saccharomyces cerevisiae [Resnick 2008]
- 0.0085 µmol/min/mg; Gallus gallus [Chakrabarti 1981]
- 0.37 µmol/min/mg (substrate inositol monophosphate); Oryza sativa [Yotsushima 1995]
- 0.45 µmol/min/mg (purified recombinant enzyme, 1D-myo-inositol 1,3,4,5,6-pentakisphosphate formation from 1D-myo-inositol 1,4,5-trisphosphate, 0.5 mM ATP); Homo sapiens [Nalaskowski 2002]
- 0.49 µmol/min/mg (substrate inositol diphosphate); Oryza sativa [Yotsushima 1995]
- 0.5 µmol/min/mg (partially purified enzyme); Rattus norvegicus [Resnick 2005]
- 0.7 µmol/min/mg (partially purified enzyme); Saccharomyces cerevisiae [Resnick 2005]
- 1.8 µmol/min/mg; Oryza sativa [Yotsushima 1995]
- 1.84 µmol/min/mg (substrate inositol triphosphate); Oryza sativa [Yotsushima 1995]
- 1.92 µmol/min/mg (substrate inositol tetrakisphosphate); Oryza sativa [Yotsushima 1995]
- 2.5 µmol/min/mg (recombinant wild-type enzyme, substrate 1D-myo-inositol 1,4,5-trisphosphate); Homo sapiens [Mayr 2005]
- 3.08 µmol/min/mg (substrate inositol pentakisphosphate); Oryza sativa [Yotsushima 1995]
- 5.5 µmol/min/mg (recombinant deletion mutant enzyme, substrate 1D-myo-inositol 1,4,5-trisphosphate); Homo sapiens [Mayr 2005]

Function:
- HsIPMK owns a catalytic pocket that is more constrained than those of the plant and yeast orthologues. Also unique to mammalian IPMK is a catalytically important proline-loop, and a preponderance of Gln residues in the active site. Description of two versions of Ins(1,4,5)P3 within the active site, first as a free inositol phosphate, and second as the headgroup of a soluble analogue of PtdIns(4,5)P2. The structure of the IPMK apoenzyme is determined by a molecular replacement approach using a model constructed from the template of yeast ScIPMK (PDB accession code 2IF8), and this apo-structure is used for further elucidation of the structures of crystal complexes with ADP plus either Ins(1,4,5)P3 or diC4-PtdIns(4,5)P2. Domains that are similar to the so-called N- and C-lobes that comprise the ATP-binding site. The C-terminal lobe comprising residues 136-149 and 175-416, which is an alphabeta-fold with five, central antiparallel beta-strands including beta4-6, beta8, and beta9, a pair of small antiparallel beta-strands (beta7 and beta10), and three alpha-helices (alpha5-alpha7). Also in the C-lobe of HsIPMK, a 310 helix is observed between the beta6 strand and alpha5 helix. His388 is at the catalytic center. Structure comparisons, overview; Homo sapiens [Wang 2017]
- evolution (IPMK is a member of the so-called IP-kinase family that includes IP3Ks and IP6Ks, evolutionary relationships and structure comparisons, overview. There has been co-evolution of Ins(1,4,5)P3 and PtdIns(4,5)P2 3-kinase activities); Homo sapiens [Wang 2017]
- malfunction (IPMK depletion or catalytic inactivation selectively decreases RAD51 protein abundance and the nuclear export of RAD51 mRNA, thereby impairing homologous recombination. Depletion or catalytic inactivation of IPMK selectively inhibits the nuclear export of the poly(A)+ mRNAs that encode essential homologous recombination factors such as RAD51, CHK1, or FANCD2, decreasing protein abundance, whereas, in contrast, several genes involved in NHEJ are unaffected. IPMK inactivation inhibits RAD51 recombinase assembly, provokes sensitivity to genotoxic lesions repaired by homologous recombination, and causes structural chromosome aberrations typical of defective homologous recombination. Overexpression of catalytically inactive IPMK mutants is sufficient to reduce RAD51 foci formation); Homo sapiens [Wickramasinghe 2013]
- malfunction (immediate early gene induction by electroconvulsive stimulation is virtually abolished in the brains of IPMK-deleted mice, which also display deficits in spatial memory. Dominant-negative constructs, which prevent IPMK-CBP binding, substantially decrease immediate early gene induction); Mus musculus [Xu 2013b]
- malfunction (knockdown of IPMK results in decreased activation of p53, decreased recruitment of p53 and p300 to target gene promoters, abrogated transcription of p53 target genes, and enhanced cell viability. Blocking the IPMK-p53 interaction decreases the extent of p53-mediated transcription. Depletion of IPMK results in decreased PUMA, Bax, and p21 abundance after treatment with etoposide, p53-null HCT116 cells transfected with IPMK shRNA do not exhibit decreased amounts of PUMA, Bax, or p21 mRNAs. In etoposide-treated HCT-116 cells, shRNA-mediated knockdown of IPMK reduces the binding of p300 to p53); Homo sapiens [Xu 2013c]
- malfunction (severe loss of IPMK in the striatum of Huntington's disease patients, the depletion reflects mHtt-induced impairment of COUP-TF-interacting protein 2 (Ctip2), a striatal-enriched transcription factor for IPMK, as well as alterations in IPMK protein stability. IPMK overexpression reverses the metabolic activity deficit in a cell model of Huntington's disease. IPMK depletion appears to mediate neural dysfunction, because intrastriatal delivery of IPMK abates the progression of motor abnormalities and rescues striatal pathology in transgenic murine models of Huntington's disease); Homo sapiens [Ahmed 2015]
- metabolism (IPMK expression rescues mHtt-induced deficits in mitochondrial metabolic activity. Delivery of IPMK in a transgenic Huntington's disease model improves pathological changes and motor performance. The Ctip2-IPMK-Akt signaling pathway provides a previously unidentified therapeutic target for Huntington's disease); Homo sapiens [Ahmed 2015]
- metabolism (the enzyme IPMK is involved in a transcript-selective mRNA export pathway controlled by phosphoinositide turnover that preserves genome integrity in humans); Homo sapiens [Wickramasinghe 2013]
- physiological function (IPMK is a pleiotropic enzyme. Gene transcription by p53 requires inositol polyphosphate multikinase as a co-activator. IPMK subsequently phosphorylates IP4 into IP5, and is the rate-limiting enzyme for this metabolite. IPMK serves as the gate-keeping enzyme for the synthesis of all higher inositol polyphosphate species, including inositol diphosphates, which are implicated in diverse physiologic processes. Independent of catalytic activity, IPMK binds to p53 and enhances its association with p300. The enhancement of p300s histone acetyltransferase activity by IPMK leads to increased acetylation of p53 and histone H3, as well as p53 association to target promoters. This augmentation of p53-dependent gene transcription enhances cell death. IPMK is also a major PI3 kinase, which acts together with the wortmannin-sensitive p110/p85 PI3 kinase, EC 2.7.1.153, to generatephosphatidylinositol-3,4,5-trisphosphate that activates Akt and protein synthesis. Both wild-type and catalytically inactive IPMK stabilize the mTOR-1 complex to facilitate protein translation); Homo sapiens [Xu 2013a]
- physiological function (human inositol phosphate multikinase (HsIPMK) critically contributes to intracellular signaling through its inositol-1,4,5-trisphosphate (Ins(1,4,5)P3) 3-kinase and phosphatidylinositol 4,5-bisphosphate (PtdIns(4,5)P2) 3-kinase activities. HsIPMK is both an inositol phosphate kinase and a PtdIns(4,5)P2 kinase); Homo sapiens [Wang 2017]
- physiological function (inositol phosphate multikinase regulates transcript-selective nuclear mRNA export to preserve genome integrity. The transcript-selective nuclear export mechanism affecting certain human transcripts, enriched for functions in genome duplication and repair, is controlled by inositol polyphosphate multikinase, an enzyme catalyzing inositol polyphosphate and phosphoinositide turnover. Function for human IPMK in RAD51 assembly and DNA repair by homologous recombination, overview); Homo sapiens [Wickramasinghe 2013]
- physiological function (inositol polyphosphate multikinase IPMK physiologically generates phosphatidylinositol trisphosphate as well as water soluble inositol phosphates. IPMK deletion reduces growth factor-elicited Akt signaling and cell proliferation caused uniquely by loss of its phosphatidylinositol 3-kinase activity. IPMK appears to act as a molecular switch, inhibiting or stimulating Akt via its inositol phosphate kinase or inositol trisphosphate-kinase activities, respectively); Mus musculus [Maag 2011]
- physiological function (inositol polyphosphate multikinase IPMK regulates glucose signaling to AMP-activated kinase in a pathway whereby glucose activates phosphorylation of IPMK at residue Tyr174 enabling the enzyme to bind to AMP-activated kinase and regulate its activation. Refeeding fasted mice rapidly and markedly stimulates transcriptional enhancement of IPMK expression while down-regulating AMP-activated kinase. AMP-activated kinase is up-regulated in mice with genetic depletion of hypothalamic IPMK. IPMK physiologically binds AMP-activated kinase, with binding enhanced by glucose treatment. Regulation by glucose of phospho-AMP-activated kinase in hypothalamic cell lines is prevented by blocking AMP-activated kinase-IPMK binding); Mus musculus [Bang 2012]
- physiological function (inositol polyphosphate multikinase is a transcriptional coactivator required for immediate early gene induction. Inositol polyphosphate multikinase acts noncatalytically as a transcriptional coactivator to mediate induction of numerous immediate early genes, IEGs. Neural activity stimulates binding of IPMK to the histone acetyltransferase CBP and enhances its recruitment to IEG promoters, but IPMK regulation of CBP recruitment and IEG induction does not require its catalytic activities. The enzyme's epigenetic regulation of immediate early genes may influence diverse nonneural and neural biologic processes); Mus musculus [Xu 2013b]
- physiological function (inositol polyphosphate multikinase regulates amino acid signaling to mammalian target of rapamycin in complex with raptor, mTORC1. This regulation is independent of IPMK's catalytic function, instead reflecting its binding with mammalian target of rapamycin, mTOR, and raptor, which maintains the mTOR-raptor association. Inositol polyphosphate multikinase appears to be a physiologic mTOR cofactor, serving as a determinant of mTORC1 stability and amino acid-induced mTOR signaling); Mus musculus [Kim 2011]
- physiological function (the enzyme stimulates tumor suppressor p53-mediated transcription by binding to p53 and enhancing its acetylation by the acetyltransferase p300 independently of its inositol phosphate and lipid kinase activities. IPMK acts as a transcriptional coactivator for p53 and that it is an integral part of the p53 transcriptional complex facilitating cell death. Tumor suppressor p53 is a critical transcriptional factor that senses and modulates cellular responses to injury and stress. Recombinantly expressed enzyme IPMK in the transfected cells binds to endogenous p53 upon treatment with etoposide, a DNA-damaging agent that canonically induces apoptosis by activating p53. IPMK enhances p53 acetylation and histone acetylation via p300, molecular mechanisms responsible for the stimulation of p53 transcriptional activity by IPMK, overview. IPMK does not require catalytic activity to enhance p53-mediated cell death); Homo sapiens [Xu 2013c]

Localisation:
- nucleus; Homo sapiens, Saccharomyces cerevisiae, Arabidopsis thaliana, Rattus norvegicus, Drosophila melanogaster, Solanum tuberosum [Xia 2005, Resnick 2005, Resnick 2008]
- nucleus (predominantly, a basic cluster at the enzyme's C-terminus is involved in nuclear targeting); Homo sapiens [Nalaskowski 2002]
- nucleus (the enzyme contains a unique basic segment of 105 amino acids, which is inserted between the SSLL motif and the DFG motif, being responsible for nuclear localization and is probably also involved in inhibition by acidic polyphenols); Homo sapiens [Mayr 2005]
- nucleus (the internal domain comprising residues 263 to 377 contains the nuclear localization sequence); Homo sapiens [Wang 2017]
- soluble; Homo sapiens [Ahmed 2015]

Source tissue:
- IPMK is ubiquitously expressed; Mus musculus [Xu 2013b]
- enzyme expression pattern in embryos; Mus musculus [Frederick 2005]
- ubiquitous expression of isoyzme Ipk2beta; Arabidopsis thaliana [Stevenson-Paulik 2002]
- ubiquitous expression of isozyme Ipk2alpha; Arabidopsis thaliana [Stevenson-Paulik 2002]
- blastocyst; Mus musculus [Frederick 2005]
- blood (erythrocyte); Gallus gallus [Chakrabarti 1981]
- brain; Mus musculus [Xu 2013b]
- brain (from Huntington's disease patients and healthy persons); Homo sapiens [Ahmed 2015]
- brain (highest expression in cerebellum, lowest in hippocampus, intermediate in cerebral cortex); Rattus norvegicus [Saiardi 2001]
- brain (primary hippocampal and corical cultures); Rattus norvegicus [Resnick 2005]
- brain cortex; Homo sapiens [Ahmed 2015]
- breast carcinoma cell; Homo sapiens [Wickramasinghe 2013]
- CAL-51 cell; Homo sapiens [Wickramasinghe 2013]
- cell culture; Rattus norvegicus [Resnick 2005]
- cerebellum; Homo sapiens [Ahmed 2015]
- embryo; Mus musculus [Frederick 2005]
- embryo (derived from wild-type and mutant zygotes); Mus musculus [Frederick 2005]
- fibroblast (embryonic); Mus musculus [Leyman 2007]
- fibroblast (embryonic fibroblast cell); Mus musculus [Kim 2011]
- fibroblast (embryonic fibroblast cell from mice harboring a conditionally targeted IPMK allele); Mus musculus [Maag 2011]
- flower; Arabidopsis thaliana [Stevenson-Paulik 2002]
- flower (isozymes Ipk2alpha and Ipk2beta); Arabidopsis thaliana [Xia 2005]
- HCT-116 cell; Homo sapiens [Xu 2013c]
- heart; Rattus norvegicus [Saiardi 2001]
- hepatocyte (primary); Rattus norvegicus [Resnick 2005]
- hippocampus; Homo sapiens [Ahmed 2015]
- hypothalamus; Mus musculus [Bang 2012]
- kidney (most highly expressed); Rattus norvegicus [Saiardi 2001]
- leaf; Arabidopsis thaliana [Stevenson-Paulik 2002, Zhang 2007]
- leaf (isozyme Ipk2alpha); Arabidopsis thaliana [Xia 2005]
- leaf (used for western blot analysis); Arabidopsis thaliana [Yang 2008]
- liver; Rattus norvegicus [Resnick 2005]
- lung; Rattus norvegicus [Saiardi 2001]
- mesophyll (isozyme Ipk2beta); Arabidopsis thaliana [Xia 2005]
- neuron; Mus musculus [Xu 2013b]
- pollen (isozyme Ipk2beta); Arabidopsis thaliana [Xia 2005]
- root; Arabidopsis thaliana [Stevenson-Paulik 2002]
- root (isozymes Ipk2alpha and Ipk2beta); Arabidopsis thaliana [Xia 2005]
- root hair; Arabidopsis thaliana [Zhang 2007]
- root tip; Arabidopsis thaliana [Zhang 2007]
- seedling; Oryza sativa [Yotsushima 1995]
- seedling (Ten-day-old Arabidopsis seedlings grown on MS medium are used for different treatments. RNA is extracted and reverse transcription of RNA is carried out using M-MLV RTase Synthesis Kit.); Arabidopsis thaliana [Yang 2008]
- silique; Arabidopsis thaliana [Stevenson-Paulik 2002, Zhang 2007]
- silique (isozyme Ipk2alpha); Arabidopsis thaliana [Xia 2005]
- stem; Arabidopsis thaliana [Stevenson-Paulik 2002, Zhang 2007]
- stem (isozyme Ipk2alpha); Arabidopsis thaliana [Xia 2005]
- stigma; Arabidopsis thaliana [Zhang 2007]
- striatum (from Huntington's disease patients and healthy persons, severe loss of IPMK in the striatum of Huntington's disease patients); Homo sapiens [Ahmed 2015]
- U2-OS cell; Homo sapiens [Xu 2013c]

Post-translational modification:
- the enzyme can be phosphorylated by protein kinase C in vitro; Saccharomyces cerevisiae [Xia 2005]
- phosphoprotein; Drosophila melanogaster, Homo sapiens, Rattus norvegicus, Saccharomyces cerevisiae, Solanum tuberosum, Arabidopsis thaliana [Resnick 2008]
- phosphoprotein (glucose activates phosphorylation of IPMK at residue Tyr174 enabling the enzyme to bind to AMP-activated kinase and regulate its activation); Mus musculus [Bang 2012]
- phosphoprotein (inhibition of p110 phosphatidylinositol 3-kinases by wortmannin prevents IPMK phosphorylation and activation); Mus musculus [Maag 2011]

Variants:
- an enzyme-deficient mutant strain is resistant to inhibition by wortmannin, while transformation with the wild-type enzyme reverses the effect, the enzyme-deficient mutant shows increased phosphatidylinositol 4,5-bisphosphate levels; Saccharomyces cerevisiae [Saiardi 2005]
- construction of a knockout mutant strain from strain BY4709, the mutant cells contain a fragmented vacuolar compartment, cell growth and cell wall integrity are perturbed, and response to sal stress is altered, a metabolic block in arg82DELTA cells results in the same phenotype, overexpression of the enzyme can partially bypass the metabolic block, overview, expression of full length enzyme and enzyme mutants in the knockout strain, phenotypes overview; Saccharomyces cerevisiae [Dubois 2002]
- construction of an N-terminal deletion mutant comprising residues 266-371, the mutant enzyme is inhibited by aurintricarboxylic acid, gossypol, 3',4',7,8-tetrahydroxyflavone, epigallocatechin-3-gallate, chlorogenic acid, and rose bengal, but not by quercetin, epicatechin-3-gallate, ellagic acid, hypericin, and myricetin in contrary to the wild-type; Homo sapiens [Mayr 2005]
- construction of mutants by disrution of gene ipk2, the resulting enzyme-deficient Ipk2 null mice die around embryonic day 9.5 with multiple morphological defects, including abnormal folding of the neural tube, overview; Mus musculus [Frederick 2005]
- generation of the core catalytic domain of the enzyme that contains residues 50 to 416, from which an internal domain comprising residues 263 to 377 is deleted. The deletion is necessary to obtain crystals, it is replaced with a simple Gly-Gly-Ser-Gly-Gly linker. This deletion does not compromise catalytic activity, it is a non-catalytic region of the protein. It contains a nuclear localization sequence, flanked by residues that host protein kinase phosphorylation sites that regulate nuclear localization sequence functionality. Gln residues at positions 163, 164, and 196 are mutated each to Arg and Lys, both of which have side chains that are larger and also positively charged at physiological pH. The results are quite dramatic: in each case, the rate of Ins(1,4,5)P3 3-kinase activity declines, but in contrast, the rate of Ins(1,3,4,5)P4 6-kinase activity is not impaired, three of these mutants show increased 6-kinase activity, analysis of the structural basis, overview; Homo sapiens [Wang 2017]
- genetic or RNA interference-mediated, and shRNA-mediated knockdown of enzyme IPMK; Homo sapiens [Xu 2013c]
- growth of an enzyme-deficient strain can be rescued by expression of either 1D-myo-inositol 1,4,5-trisphosphate 3-kinase or 6-kinase at high temperatures, but only 1D-myo-inositol 1,4,5-trisphosphate 6-kinase expression enables the strain to grow on ornithine; Saccharomyces cerevisiae [Seeds 2005]
- overexpression of catalytically inactive IPMK mutants is sufficient to reduce RAD51 foci formation; Homo sapiens [Wickramasinghe 2013]
- D100A (isozyme IPK2beta, site-directed mutagenesis, inactive mutant); Arabidopsis thaliana [Stevenson-Paulik 2002]
- D144N (site-directed mutagenesis); Homo sapiens [Wickramasinghe 2013]
- D144N/K146A (site-directed mutagenesis); Homo sapiens [Wickramasinghe 2013]
- D98A (isozyme IPK2alpha, site-directed mutagenesis, inactive mutant); Arabidopsis thaliana [Stevenson-Paulik 2002]
- H388A (site-directed mutagenesis, the mutant shows no Ins(1,4,5)P3 3-kinase activity and reduced Ins(1,3,4,5)P4 6-kinase activity compared to wild-type); Homo sapiens [Wang 2017]
- K117W (mutant exhibits nearly normal 6-kinase function but harbors significantly reduced 3-kinase activity. The mutant complements conditional nutritional growth defects observed in ipmk null yeast and suppresses lethality observed in ipmk null flies); Arabidopsis thaliana [Endo-Streeter 2012]
- K117W/K121W (mutant exhibits nearly normal 6-kinase function but harbors significantly reduced 3-kinase activity. The mutant complements conditional nutritional growth defects observed in ipmk null yeast and suppresses lethality observed in ipmk null flies); Arabidopsis thaliana [Endo-Streeter 2012]
- K121W (although no inositol tetrakisphosphate is present with wild-type IPMK, levels of inositol tetrakisphosphate and inositol hexakisphosphate are equivalent in mutant K121W); Arabidopsis thaliana [Endo-Streeter 2012]
- K129A/S235A (catalytically inactive mutant); Homo sapiens [Xu 2013c]
- K146A (site-directed mutagenesis); Homo sapiens [Wickramasinghe 2013]
- K160A (site-directed mutagenesis, the mutant shows no Ins(1,4,5)P3 3-kinase activity and reduced Ins(1,3,4,5)P4 6-kinase activity compared to wild-type); Homo sapiens [Wang 2017]
- K167A (site-directed mutagenesis, the mutant shows reduced Ins(1,4,5)P3 3-kinase activity and Ins(1,3,4,5)P4 6-kinase activity compared to wild-type); Homo sapiens [Wang 2017]
- K327Q/K328Q (site-directed mutagenesis, generation of an IPMK mutant with inactivated nuclear localization signal, NLS, whose intracellular distribution is unaffected by inhibition of conventional protein import); Homo sapiens [Wickramasinghe 2013]
- L794A/L801A (site-directed mutagenesis, expression in the knockout mutant strain results in activity similar to the wild-type enzyme, phenotype overview); Saccharomyces cerevisiae [Dubois 2002]
- L794A/L801A/L857A/L864A (site-directed mutagenesis, expression in the knockout mutant strain results in activity similar to the wild-type enzyme, the mutant strain shows compromised cell wall integrity, phenotype overview); Saccharomyces cerevisiae [Dubois 2002]
- L857A/L864A (site-directed mutagenesis, expression in the knockout mutant strain results in activity similar to the wild-type enzyme, phenotype overview); Saccharomyces cerevisiae [Dubois 2002]
- Q163A (site-directed mutagenesis, the mutant shows no Ins(1,4,5)P3 3-kinase activity and reduced Ins(1,3,4,5)P4 6-kinase activity compared to wild-type); Homo sapiens [Wang 2017]
- Q163K (site-directed mutagenesis, the mutant shows reduced Ins(1,4,5)P3 3-kinase activity and increased Ins(1,3,4,5)P4 6-kinase activity compared to wild-type); Homo sapiens [Wang 2017]
- Q163R (site-directed mutagenesis, the mutant shows reduced Ins(1,4,5)P3 3-kinase activity and increased Ins(1,3,4,5)P4 6-kinase activity compared to wild-type); Homo sapiens [Wang 2017]
- Q164A (site-directed mutagenesis, the mutant shows reduced Ins(1,4,5)P3 3-kinase activity and Ins(1,3,4,5)P4 6-kinase activity compared to wild-type); Homo sapiens [Wang 2017]
- Q164K (site-directed mutagenesis, the mutant shows reduced Ins(1,4,5)P3 3-kinase activity and increased Ins(1,3,4,5)P4 6-kinase activity compared to wild-type); Homo sapiens [Wang 2017]
- Q164R (site-directed mutagenesis, the mutant shows reduced Ins(1,4,5)P3 3-kinase activity and increased Ins(1,3,4,5)P4 6-kinase activity compared to wild-type); Homo sapiens [Wang 2017]
- Q196A (site-directed mutagenesis, the mutant shows reduced Ins(1,4,5)P3 3-kinase activity and Ins(1,3,4,5)P4 6-kinase activity compared to wild-type); Homo sapiens [Wang 2017]
- Q196K (site-directed mutagenesis, the mutant shows reduced Ins(1,4,5)P3 3-kinase activity and increased Ins(1,3,4,5)P4 6-kinase activity compared to wild-type); Homo sapiens [Wang 2017]
- Q196R (site-directed mutagenesis, the mutant shows reduced Ins(1,4,5)P3 3-kinase activity and increased Ins(1,3,4,5)P4 6-kinase activity compared to wild-type); Homo sapiens [Wang 2017]
- Q78A (site-directed mutagenesis, the mutant shows no Ins(1,4,5)P3 3-kinase activity and reduced Ins(1,3,4,5)P4 6-kinase activity compared to wild-type); Homo sapiens [Wang 2017]
- R82A (site-directed mutagenesis, the mutant shows no Ins(1,4,5)P3 3-kinase activity and reduced Ins(1,3,4,5)P4 6-kinase activity compared to wild-type); Homo sapiens [Wang 2017]
- S887A/L888A/L889A (site-directed mutagenesis, expression in the knockout mutant strain results in activity similar to the wild-type enzyme, the mutant strain shows compromised cell wall integrity, phenotype overview); Saccharomyces cerevisiae [Dubois 2002]

References:
[Chakrabarti 1981] Chakrabarti, S.; Biswas, B.B. Metabolism of inositol phosphates. Part XIV. Evidence for the existence of a phosphoinositol kinase in chicken erythrocytes (1981), Indian J. Biochem. Biophys., 18, 398-401.
[Yotsushima 1995] Yotsushima, K.; Mitsui, T.; Hayakawa, T. Purification of phosphoinositol kinase from suspension-cultured cells of rice (Oryza sativa L.) (1995), Biosci. Biotechnol. Biochem., 59, 1953-1955.
[Saiardi 2001] Saiardi, A.; Nagata, E.; Luo, H.R.; Sawa, A.; Luo, X.; Snowman, A.M.; Snyder, S.H. Mammalian inositol polyphosphate multikinase synthesizes inositol 1,4,5-trisphosphate and an inositol pyrophosphate (2001), Proc. Natl. Acad. Sci. USA, 98, 2306-2311.
[Chang 2002] Chang, S.C.; Miller, A.L.; Feng, Y.; Wente, S.R.; Majerus, P.W. The human homolog of the rat inositol phosphate multikinase is an inositol 1,3,4,6-tetrakisphosphate 5-kinase (2002), J. Biol. Chem., 277, 43836-43843.
[Chang 2006] Chang, S.C.; Majerus, P.W. Inositol polyphosphate multikinase regulates inositol 1,4,5,6-tetrakisphosphate (2006), Biochem. Biophys. Res. Commun., 339, 209-216.
[Nalaskowski 2002] Nalaskowski, M.M.; Deschermeier, C.; Fanick, W.; Mayr, G.W. The human homologue of yeast ArgRIII protein is an inositol phosphate multikinase with predominantly nuclear localization (2002), Biochem. J., 366, 549-556.
[Xia 2005] Xia, H.J.; Yang, G. Inositol 1,4,5-trisphosphate 3-kinases: functions and regulations (2005), Cell Res., 15, 83-91.
[Dubois 2002] Dubois, E.; Scherens, B.; Vierendeels, F.; Ho, M.M.W.; Messenguy, F.; Shears, S.B. In Saccharomyces cerevisiae, the inositol polyphosphate kinase activity of Kcs1p is required for resistance to salt stress, cell wall integrity, and vacuolar morphogenesis (2002), J. Biol. Chem., 277, 23755-23763.
[Stevenson-Paulik 2002] Stevenson-Paulik, J.; Odom, A.R.; York, J.D. Molecular and biochemical characterization of two plant inositol polyphosphate 6-/3-/5-kinases (2002), J. Biol. Chem., 277, 42711-42718.
[Mayr 2005] Mayr, G.W.; Windhorst, S.; Hillemeier, K. Antiproliferative plant and synthetic polyphenolics are specific inhibitors of vertebrate inositol-1,4,5-trisphosphate 3-kinases and inositol polyphosphate multikinase (2005), J. Biol. Chem., 280, 13229-13240.
[Seeds 2005] Seeds, A.M.; Bastidas, R.J.; York, J.D. Molecular definition of a novel inositol polyphosphate metabolic pathway initiated by inositol 1,4,5-trisphosphate 3-kinase activity in Saccharomyces cerevisiae (2005), J. Biol. Chem., 280, 27654-27661.
[Resnick 2005] Resnick, A.C.; Snowman, A.M.; Kang, B.N.; Hurt, K.J.; Snyder, S.H.; Saiardi, A. Inositol polyphosphate multikinase is a nuclear PI3-kinase with transcriptional regulatory activity (2005), Proc. Natl. Acad. Sci. USA, 102, 12783-12788.
[Saiardi 2005] Saiardi, A.; Resnick, A.C.; Snowman, A.M.; Wendland, B.; Snyder, S.H. Inositol pyrophosphates regulate cell death and telomere length through phosphoinositide 3-kinase-related protein kinases (2005), Proc. Natl. Acad. Sci. USA, 102, 1911-1914.
[Frederick 2005] Frederick, J.P.; Mattiske, D.; Wofford, J.A.; Megosh, L.C.; Drake, L.Y.; Chiou, S.T.; Hogan, B.L.; York, J.D. An essential role for an inositol polyphosphate multikinase, Ipk2, in mouse embryogenesis and second messenger production (2005), Proc. Natl. Acad. Sci. USA, 102, 8454-8459.
[Leyman 2007] Leyman, A.; Pouillon, V.; Bostan, A.; Schurmans, S.; Erneux, C.; Pesesse, X. The absence of expression of the three isoenzymes of the inositol 1,4,5-trisphosphate 3-kinase does not prevent the formation of inositol pentakisphosphate and hexakisphosphate in mouse embryonic fibroblasts (2007), Cell. Signal., 19, 1497-1504.
[Riley 2006] Riley, A.M.; Deleu, S.; Qian, X.; Mitchell, J.; Chung, S.; Adelt, S.; Vogel, G.; Potter, B.V.; Shears, S.B. On the contribution of stereochemistry to human ITPK1 specificity: Ins(1,4,5,6)P4 is not a physiologic substrate (2006), FEBS Lett., 580, 324-330.
[Resnick 2008] Resnick, A.C.; Saiardi, A. Inositol polyphosphate multikinase: metabolic architect of nuclear inositides (2008), Front. Biosci., 13, 856-866.
[Yang 2008] Yang, L.; Tang, R.; Zhu, J.; Liu, H.; Mueller-Roeber, B.; Xia, H.; Zhang, H. Enhancement of stress tolerance in transgenic tobacco plants constitutively expressing AtIpk2beta, an inositol polyphosphate 6-/3-kinase from Arabidopsis thaliana (2008), Plant Mol. Biol., 66, 329-343.
[Zhang 2007] Zhang, Z.B.; Yang, G.; Arana, F.; Chen, Z.; Li, Y.; Xia, H.J. Arabidopsis inositol polyphosphate 6-/3-kinase (AtIpk2beta) is involved in axillary shoot branching via auxin signaling (2007), Plant Physiol., 144, 942-951.
[Kim 2011] Kim, S.; Kim, S.F.; Maag, D.; Maxwell, M.J.; Resnick, A.C.; Juluri, K.R.; Chakraborty, A.; Koldobskiy, M.A.; Cha, S.H.; Barrow, R.; Snowman, A.M.; Snyder, S.H. Amino acid signaling to mTOR mediated by inositol polyphosphate multikinase (2011), Cell Metab., 13, 215-221.
[Endo-Streeter 2012] Endo-Streeter, S.; Tsui, M.K.; Odom, A.R.; Block, J.; York, J.D. Structural studies and protein engineering of inositol phosphate multikinase (2012), J. Biol. Chem., 287, 35360-35369.
[Maag 2011] Maag, D.; Maxwell, M.J.; Hardesty, D.A.; Boucher, K.L.; Choudhari, N.; Hanno, A.G.; Ma, J.F.; Snowman, A.S.; Pietropaoli, J.W.; Xu, R.; Storm, P.B.; Saiardi, A.; Snyder, S.H.; Resnick, A.C. Inositol polyphosphate multikinase is a physiologic PI3-kinase that activates Akt/PKB (2011), Proc. Natl. Acad. Sci. USA, 108, 1391-1396.
[Bang 2012] Bang, S.; Kim, S.; Dailey, M.J.; Chen, Y.; Moran, T.H.; Snyder, S.H.; Kim, S.F. AMP-activated protein kinase is physiologically regulated by inositol polyphosphate multikinase (2012), Proc. Natl. Acad. Sci. USA, 109, 616-620.
[Xu 2013a] Xu, R.; Snyder, S. Gene transcription by p53 requires inositol polyphosphate multikinase as a co-activator (2013), Cell Cycle, 12, 1819-1820.
[Wickramasinghe 2013] Wickramasinghe, V.O.; Savill, J.M.; Chavali, S.; Jonsdottir, A.B.; Rajendra, E.; Gruener, T.; Laskey, R.A.; Babu, M.M.; Venkitaraman, A.R. Human inositol polyphosphate multikinase regulates transcript-selective nuclear mRNA export to preserve genome integrity (2013), Mol. Cell, 51, 737-750.
[Xu 2013b] Xu, R.; Paul, B.D.; Smith, D.R.; Tyagi, R.; Rao, F.; Khan, A.B.; Blech, D.J.; Vandiver, M.S.; Harraz, M.M.; Guha, P.; Ahmed, I.; Sen, N.; Gallagher, M.; Snyder, S.H. Inositol polyphosphate multikinase is a transcriptional coactivator required for immediate early gene induction (2013), Proc. Natl. Acad. Sci. USA, 110, 16181-16186.
[Ahmed 2015] Ahmed, I.; Sbodio, J.I.; Harraz, M.M.; Tyagi, R.; Grima, J.C.; Albacarys, L.K.; Hubbi, M.E.; Xu, R.; Kim, S.; Paul, B.D.; Snyder, S.H. Huntingtons disease: neural dysfunction linked to inositol polyphosphate multikinase (2015), Proc. Natl. Acad. Sci. USA, 112, 9751-9756.
[Xu 2013c] Xu, R.; Sen, N.; Paul, B.D.; Snowman, A.M.; Rao, F.; Vandiver, M.S.; Xu, J.; Snyder, S.H. Inositol polyphosphate multikinase is a coactivator of p53-mediated transcription and cell death (2013), Sci. Signal., 6, ra22.
[Wang 2017] Wang, H.; Shears, S.B. Structural features of human inositol phosphate multikinase rationalize its inositol phosphate kinase and phosphoinositide 3-kinase activities (2017), J. Biol. Chem., 292, 18192-18202 .